Histidine metabolism in Escherichia coli DH1
Subsystem of iECDH1ME8569_1439, a genome-scale metabolic model of Escherichia coli DH1. It holds 11 reactions and 9 genes.
The model file names no subsystems; reactions are grouped by the subsystem or pathway that their identifiers have in BiGG, VMH, KEGG or MetaCyc, so a group may be only a fragment of its pathway.

- ATP + Alpha-D-Ribose 5-phosphate ⇌ AMP + H+ + 5-Phospho-alpha-D-ribose 1-diphosphate in the cytosol. Phosphoribosylpyrophosphate synthetase (EC 2.7.6.1), encoded by prsA [ECDH1ME8569_1146]. MetaNetX MNXR103215.
- ATP + 5-Phospho-alpha-D-ribose 1-diphosphate → Diphosphate + 1-(5-Phosphoribosyl)-ATP in the cytosol. ATP phosphoribosyltransferase (EC 2.4.2.17), encoded by hisG [ECDH1ME8569_1955]. Rhea 18476, 18475; KEGG R01071; MetaNetX MNXR96132.
- H2O + 1-(5-Phosphoribosyl)-ATP → H+ + Diphosphate + 1-(5-Phosphoribosyl)-AMP in the cytosol. Phosphoribosyl-ATP pyrophosphatase (EC 3.6.1.31), encoded by hisI [ECDH1ME8569_1962]. Rhea 22829, 22828; KEGG R04035; MetaNetX MNXR103155.
- H2O + 1-(5-Phosphoribosyl)-AMP → 1-(5-Phosphoribosyl)-5-[(5-phosphoribosylamino)methylideneamino]imidazole-4-carboxamide in the cytosol. Phosphoribosyl-AMP cyclohydrolase (EC 3.5.4.19), encoded by hisI [ECDH1ME8569_1962]. Rhea 20049, 20050; KEGG R04037; MetaNetX MNXR103154.
- 1-(5-Phosphoribosyl)-5-[(5-phosphoribosylamino)methylideneamino]imidazole-4-carboxamide ⇌ 5-[(5-phospho-1-deoxyribulos-1-ylamino)methylideneamino]-1-(5-phosphoribosyl)imidazole-4-carboxamide in the cytosol. 1-(5-phosphoribosyl)-5-[(5-phosphoribosylamino)methylideneamino)imidazole-4-carboxamide isomerase (EC 5.3.1.16), encoded by hisA [ECDH1ME8569_1960]. Rhea 15471, 15472; KEGG R04640; MetaNetX MNXR103169.
- L-Glutamine + 5-[(5-phospho-1-deoxyribulos-1-ylamino)methylideneamino]-1-(5-phosphoribosyl)imidazole-4-carboxamide → 5-Amino-1-(5-Phospho-D-ribosyl)imidazole-4-carboxamide + D-erythro-1-(Imidazol-4-yl)glycerol 3-phosphate + L-Glutamate + H+ in the cytosol. Imidazole-glycerol-3-phosphate synthase (EC 4.1.3.-, 2.4.2.-), encoded by hisH [ECDH1ME8569_1959] and hisF [ECDH1ME8569_1961]. Rhea 24796, 24794; KEGG R04558; MetaNetX MNXR100811.
- D-erythro-1-(Imidazol-4-yl)glycerol 3-phosphate → H2O + 3-(Imidazol-4-yl)-2-oxopropyl phosphate in the cytosol. Imidazoleglycerol-phosphate dehydratase (EC 4.2.1.19), encoded by hisB [ECDH1ME8569_1958]. Rhea 11041, 11043; KEGG R03457; MetaNetX MNXR100813.
- L-Glutamate + 3-(Imidazol-4-yl)-2-oxopropyl phosphate → 2-Oxoglutarate + L-Histidinol phosphate in the cytosol. Histidinol-phosphate transaminase (EC 2.6.1.9), encoded by hisC [ECDH1ME8569_1957]. Rhea 23747, 23745; KEGG R03243; MetaNetX MNXR95852.
- H2O + L-Histidinol phosphate → L-Histidinol + Phosphate in the cytosol. Histidinol-phosphatase (EC 3.1.3.15), encoded by hisB [ECDH1ME8569_1958]. Rhea 14466, 14467; KEGG R03013; MetaNetX MNXR100642.
- H2O + L-Histidinol + 2 NAD+ → 3 H+ + L-Histidine + 2 NADH in the cytosol. Histidinol dehydrogenase (EC 1.1.1.23), encoded by hisD [ECDH1ME8569_1956]. Rhea 20641, 20642; KEGG R01158; MetaNetX MNXR100587.
- H2O + Urocanate → 4-Imidazolone-5-propanoate in the cytosol. Urocanase (EC 4.2.1.49), no gene assigned. Rhea 13103, 13101; KEGG R02914; MetaNetX MNXR105150. Closed in the default model.

Genes: hisG, hisD, hisB, hisC, hisH, hisF, hisI, hisA, prsA